The T4 Holin (T4 Holin) Family (TC 1.E.8)

Transporter Classification Database family. Class 1: Channels/Pores; subclass 1.E: Holins. 6 transport systems.

1.E.8.1.1  Lysis protein, T, of 218 aas and 1 TMS. T holin activity is regulated by the largely periplasmic anti-holin RI (P13304) and the cytoplasmic antiholin R3 (P17309) which act synergistically (Chen and Young 2016). RI is degraded by DegP (Tran et al., 2007). Mutations in all 3 topological domains if RI (the N-terminal cytoplasmic domain, the single TMS, and the C-terminal periplasmic domain) can abrogate holin function (Moussa et al. 2014). The short cytoplasmic region of phage T4 holin is essential for the transition from impermeable membrane protein complexes to permeable pores (Schwarzkopf et al. 2025).
Example: Lysis protein or holin (P06808) of Phage T4 [Phage T4]
Substrates: protein
Protein: t (P06808) - Holin - Enterobacteria phage T4 (Bacteriophage T4) - 1 TMS - Host membrane / Single-pass membrane protein
Structures: 6PSK, 6PX4, 6PXE
PMIDs: 3628006, 12626685, 2958637, 8416914
Pfam: PF11031

1.E.8.1.2  T-holin (196 aas) of phage RB43.
Example: T-holin of phage RB43 [Viruses]
Protein: Q56BB6 - T holin - Enterobacteria phage RB43 - 1 TMS

1.E.8.1.3  Putative holin of 208 aas and 1 TMS.
Example: Holin of pectobacterial phage My1 [Proteobacterial viruses]
Protein: J9QM60 - Putative holin - Pectobacterium phage My1 - 1 TMS

1.E.8.1.4  Putative holin (lysis protein) of enterobacterial phage T5 (218 aas; 1 TMS) (Catalão et al. 2012).
Example: Putative holin of phage T5 [Enterobacterial phage]
Protein: C1 (Q6QGP6) - Holin - Escherichia phage T5 (Enterobacteria phage T5) - 2 TMS

1.E.8.1.5  T holin lysis mediator of 215 aas and 1 TMS. Phage KP27 protects against multidrug resistant strains of Klebsiella (Maciejewska et al. 2016).
Example: Holin of Klebsiella phage KP27
Protein: K7NTM2 - T holin lysis mediator - Klebsiella phage KP27 - 1 TMS

1.E.8.1.6  Holin of 240 aas and 2 N-terminal TMSs. It interacts (via its C-terminus) with antiholin (via its C-terminus); this interaction blocks the holin homomultimerization and delays host cell lysis. It also interacts (via its N-terminus) with the lysis inhibition accessory protein rIII; this interaction stabilizes the holin-antiholin complex thereby resulting in a robust block of the hole formation.
Example: Holin of Acinetobacter phage AbTZA1
Protein: AZU98589.1 - holin - Acinetobacter phage AbTZA1 - 2 TMS